Organism: Sphingobacteria
Source: RegPrecise 3
Regulator type: Transcription factor
Genomes: Dyadobacter fermentans DSM 18053 (1 genes); Chitinophaga pinensis DSM 2588 (2 genes)
Most common sites: AATTGGACCAC-(12)-TATTGGATTAA-(4)-CTGAGCCAATT, AATTGGACTAT-(12)-AATTGGACTAT-(4)-GTAATCCAATG

Regulated gene orthologs, most conserved first:
- pdxO (Pyridoxamine 5'-phosphate oxidase-related, FMN-binding): 1 of 2 genomes (Dfer_1192)
- COG1670 (GCN5-related N-acetyltransferase): 1 of 2 genomes (Cpin_2638)
- PF00583 (GCN5-related N-acetyltransferase): 1 of 2 genomes (Cpin_2639)

Regulog: PdxW - Sphingobacteria
Biological process: Pyridoxine/pyridoxal homeostasis
Effector: Pyridoxal-5-phosphate
Regulator family: GntR/MocR
